Heterotrimeric G protein complex (GNAI1, GNB5, GNG3)
Homo sapiens, CORUM

Synonyms: GNAI1-GNB5-GNG3 complex; G protein alpha-beta-gamma trimer; G-protein alphai1-beta5-gamma3 complex
Functions: heterotrimeric G-protein complex; signal transduction; regulation of G protein-coupled receptor signaling pathway
Cell line: Sf9 cells
Purification: coimmunoprecipitation
Reference: PMID 25733868

Subunits (3):
- GNB5 (G protein subunit beta 5): Guanine nucleotide-binding protein subunit beta-5
- GNG3 (G protein subunit gamma 3): Guanine nucleotide-binding protein G(I)/G(S)/G(O) subunit gamma-3
- GNAI1 (G protein subunit alpha i1): Guanine nucleotide-binding protein G(i) subunit alpha-1
